Reaction: H(+) (MNXM1) [side 1] + L-olivosyl-oleandolide (MNXM3637) [side 2] + ADP (MNXM40333) [side 1] + phosphate (MNXM9) [side 1] = L-olivosyl-oleandolide (MNXM3637) [side 1] + ATP (MNXM3) [side 1] + H2O (WATER) [side 1]
Mass and charge balanced. Transport between compartments.
Compounds:
- H(+) (MNXM1; mnx:PROTON), H, charge 1, SMILES [H+]
- L-olivosyl-oleandolide (MNXM3637; chebi:29614), C26H44O10, charge 0, SMILES C[C@@H]1[C@@H](O)[C@@H](C)C[C@@]2(CO2)C(=O)[C@H](C)[C@@H](O)[C@@H](C)[C@@H](C)OC(=O)[C@H](C)[C@H]1O[C@H]1C[C@H](O)[C@@H](O)[C@H](C)O1
- ADP (MNXM40333; chebi:456216), C10H12N5O10P2, charge -3, SMILES NC1=NC=NC2=C1N=CN2[C@@H]1O[C@H](COP(=O)([O-])OP(=O)([O-])[O-])[C@@H](O)[C@H]1O
- phosphate (MNXM9; chebi:43474), HO4P, charge -2, SMILES [H]OP(=O)([O-])[O-]
- ATP (MNXM3; chebi:30616), C10H12N5O13P3, charge -4, SMILES NC1=NC=NC2=C1N=CN2[C@@H]1O[C@H](COP(=O)([O-])OP(=O)([O-])OP(=O)([O-])[O-])[C@@H](O)[C@H]1O
- H2O (WATER; mnx:WATER), H2O, charge 0, SMILES [H]O[H]

The same reaction in each source database:
- ModelSEED: H2O [inside] + ATP [inside] + L-Olivosyl-oleandolide [inside] = ADP [inside] + Phosphate [inside] + H+ [inside] + L-Olivosyl-oleandolide [outside]

Names: xenobiotic-transporting ATPase; 3.6.3.44-RXN.ce.metaexp.CPD-13826_CPD-13826; ATP phosphohydrolase (steroid-exporting); ATP phosphohydrolase (xenobiotic-exporting); MDR protein; P-glycoprotein; PDR protein; multidrug-resistance protein; pleiotropic-drug-resistance protein; steroid-transporting ATPase
EC numbers: 3.6.3.44 (Transferred entry: 7.6.2.2)
Source identifiers: ModelSEED rxn18768
MetaNetX MNXR175071
